Pathway figure: Unfolded Protein Response as a Guardian of the Secretory Pathway
Paper: The Unfolded Protein Response as a Guardian of the Secretory Pathway. Toni Radanović, et al. Cells. 2021 Nov;10(11):2965. PMC8616143, F1
Text mining of the figure suggests these Homo sapiens genes: ATF6, XBP1, EIF2A, ATF4
Text mining of the figure suggests these Mus musculus genes: Atf6, Xbp1, Eif2a, Atf4

Caption: Schematic overview of proteotoxic ER stress signaling by the UPR. Three branches of the UPR sense proteotoxic stress in the ER to control adaptive transcriptional and non-transcriptional responses: ATF6, IRE1 (IRE1α in mammals/ ScIRE1 in S. cerevisiae) and PERK. (Left panel): Intermolecular disulfide bonds stabilize inactive homo-oligomers of ATF6 thereby limiting the pool of ATF6 that can be activated. In the absence of ER stress, ATF6 interacts with its negative regulator BiP. Notably, various regions of the ER-luminal domain of ATF6 contribute to BiP binding, but only a membrane-proximal binding region is indicated here for simplicity. Current models suggest a dissociation of BiP from ATF6 upon ER stress. The unmasking of Golgi localization signals allows for packaging of ATF6 into COPII vesicles for a transport to the Golgi apparatus. Processing by the site-1-protease and site-2-protease releases a transcriptionally active fragment (ATF6p50) for regulating UPR target genes in the nucleus. (Middle panel): Inactive monomers of IRE1α/ScIre1 associate with BiP/Kar2p via various interaction sites. Proteotoxic ER stress causes a dimerization of IRE1α/ScIre1, the release of BiP/Kar2p, and the formation of higher oligomeric assemblies of IRE1α/ScIre1. The enforced proximity of the cytosolic effector domains enables a trans-autophosphorylation of the cytosolic kinase domain and activation of the RNase domain. Oligomers of IRE1α and ScIre1 cleave the mRNA of unspliced XBP1 and uninduced HAC1, respectively, as the committed step for unconventional splicing. Translation of the spliced mRNA yields an active transcription factor XBP1/HAC1 upregulating hundreds of UPR target genes in the nucleus. Oligomers of the mammalian IRE1α oligomers can reduce the load of the ER with unfolded proteins via the regulated IRE1α-dependent mRNA Decay (RIDD). (Right panel): Proteotoxic ER stress causes a dissociation of BiP from PERK and facilitates the formation of PERK dimers and oligomers. Trans-autophosphorylation activates PERK’s cytosolic kinase domain, which then phosphorylates the eukaryotic initiation 2α (eIF2α). This causes a global attenuation of translation, but also selectively promotes the production of the transcription factor ATF4. ATF4 controls both pro-survival and pro-apoptotic signals.
